MAML2-RBP-Jkappa-Notch3 complex
Organism: Mus musculus
Source: CORUM 5.0

Subunits:
1. Maml2
2. Notch3
3. Rbpj